Pathway figure: The interactions involved in the alteration of DC function following exposure to F
Paper: Faecalibacterium prausnitzii Skews Human DC to Prime IL10-Producing T Cells Through TLR2/6/JNK Signaling and IL-10, IL-27, CD39, and IDO-1 Induction. Joudy Alameddine, et al. Front Immunol. 2019;10:143. PMC6373781, F8
Candidate Homo sapiens genes, from OCR of the figure and alias matching: UNK, CD83, TLR6, TLR2

Caption: Schematic representation of the interactions involved in the alteration of DC function following exposure to F. prausnitzii. IL-27 secretion induced by F. prausnitzii in a JNK dependent manner up-regulates CD39 expression. The ENTPDase activity of CD39 then contributes to IL-10 and IL-27 induction and up-regulates IDO1, in a feed-forward loop. IL-10 secretion also induced via the TLR2/6/JNK pathway limits the LPS-induced expression of CD83, which is affected by TLR2/6 triggering but not JNK blocking. Finally, PDL-1 expression relies on IDO1 enzymatic activity and, partly, on JNK and IL-27 signaling.
